ModelSEED biochemistry: reactions without an EC number (Primary Database) (part 66 of 108)

21104 reactions.

NADPH + H+ + DOC <=> NADP + 5beta-dihydrodeoxycorticosterone
  46668, rxn52326; Rhea 46668, 46669, 46670, 46671
NADH + 2 Fe(III)-[cytochrome b5] <=> NAD + H+ + 2 Fe(II)-[cytochrome b5]
  46680, rxn52327; Rhea 46680, 46681, 46682, 46683; not balanced as written (CPDFORMERROR)
Sulfur-Acceptors + 3-oxochol-4-en-24-oyl-CoA <=> 2 H+ + 3-oxochol-4,22-dien-24-oyl-CoA + Donor-H2
  46684, rxn52328; Rhea 46684, 46685, 46686, 46687; not balanced as written (CI:2)
Sulfur-Acceptors + (25S)-3-oxocholest-4-en-26-oyl-CoA <=> 2 H+ + Donor-H2 + 3-oxo-cholest-4,24-dien-26-oyl-CoA
  46688, rxn52329; Rhea 46688, 46689, 46690, 46691; not balanced as written (CI:2)
S-Adenosyl-L-methionine + a pseudouridine in 16S/18S rRNA <=> S-Adenosyl-homocysteine + H+ + an N(1)-methylpseudouridine in 16S/18S rRNA
  46696, rxn52330; Rhea 46696, 46697, 46698, 46699; not balanced as written (CPDFORMERROR)
PPi + (R)-lipoyl-GMP => GTP + H+ + (R)-Lipoic acid
  46700, rxn52331; Rhea 46700, 46701, 46702, 46703
salicylate-adenylate + holo-[non-ribosomal peptide synthase] <=> AMP + H+ + salicyl-[non-ribosomal peptide synthase]
  46708, rxn52332; Rhea 46708, 46709, 46710, 46711; not balanced as written (CPDFORMERROR)
S-Adenosyl-L-methionine + pseudouridine(1248) in human 18S rRNA <=> S-Adenosyl-homocysteine + H+ + N(1)-methylpseudouridine(1248) in human 18S rRNA
  46712, rxn52333; Rhea 46712, 46713, 46714, 46715; not balanced as written (CPDFORMERROR)
S-Adenosyl-L-methionine + pseudouridine(914) in M. jannaschii 16S rRNA <=> S-Adenosyl-homocysteine + H+ + N(1)-methylpseudouridine(914) in M. jannaschii 16S rRNA
  46716, rxn52334; Rhea 46716, 46717, 46718, 46719; not balanced as written (CPDFORMERROR)
(3R)-3-hydroxyhexanoyl-CoA <=> H2O + (2E)-Hexenoyl-CoA
  46720, rxn52335; dG'0 0.2 +/- 0.0 kcal/mol (openTECR); Rhea 46720, 46721, 46722, 46723
(2S)-2-methylmyristoyl-CoA <=> (2R)-2-methylmyristoyl-CoA
  46724, rxn52336; dG'0 0.0 +/- 0.0 kcal/mol (eQuilibrator); Rhea 46724, 46725, 46726, 46727
O2 + (25S)-3alpha,7alpha,12alpha-Trihydroxy-5beta-cholestan-26-oyl-CoA => H2O2 + (24E)-3alpha,7alpha,12alpha-trihydroxy-5beta-cholest-24-en-26-oyl-CoA
  46728, rxn52337; Rhea 46728, 46729, 46730, 46731
(2R,6)-dimethylheptanoyl-CoA <=> (2S,6)-dimethylheptanoyl-CoA
  46732, rxn52338; dG'0 0.0 +/- 0.0 kcal/mol (eQuilibrator); Rhea 46732, 46733, 46734, 46735
H2O + monoacyl-sn-glycero-3-phosphate <=> Phosphate + Diacylglycerides
  46736, rxn52339; Rhea 46736, 46737, 46738, 46739; not balanced as written (MI:H:-1/R:1)
O2 + 7alpha-Hydroxycholest-4-en-3-one + reduced [NADPH--hemoprotein reductase] <=> H2O + H+ + 7alpha,12alpha-Dihydroxycholest-4-en-3-one + oxidized [NADPH--hemoprotein reductase]
  46752, rxn52340; Rhea 46752, 46753, 46754, 46755; not balanced as written (CPDFORMERROR)
O2 + 2 H+ + 1-acyl-2-palmitoyl-glycerolipids + 2 reduced [2Fe-2S]-[ferredoxin] <=> 2 H2O + a 1-acyl-2-[(7Z)-hexadecenoyl]-glycerolipid + 2 oxidized [2Fe-2S]-[ferredoxin]
  46756, rxn52341; Rhea 46756, 46757, 46758, 46759; not balanced as written (CPDFORMERROR)
O2 + 2 H+ + 1-acyl-2-palmitoyl-glycerolipids + 2 reduced [2Fe-2S]-[ferredoxin] <=> 2 H2O + a 1-acyl-2-[(3E)-hexadec-3-enoyl]-glycerolipid + 2 oxidized [2Fe-2S]-[ferredoxin]
  46764, rxn52342; Rhea 46764, 46765, 46766, 46767; not balanced as written (CPDFORMERROR)
O2 + 2 H+ + 1-acyl-2-palmitoyl-glycerolipids + 2 reduced [2Fe-2S]-[ferredoxin] <=> 2 H2O + 1-acyl-2-palmitoleoyl-glycerolipids + 2 oxidized [2Fe-2S]-[ferredoxin]
  46768, rxn52343; Rhea 46768, 46769, 46770, 46771; not balanced as written (CPDFORMERROR)
O2 + 2 H+ + 1-stearoyl-2-acyl-glycerolipids + 2 reduced [2Fe-2S]-[ferredoxin] <=> 2 H2O + 1-oleoyl-2-acyl-glycerolipids + 2 oxidized [2Fe-2S]-[ferredoxin]
  46772, rxn52344; Rhea 46772, 46773, 46774, 46775; not balanced as written (CPDFORMERROR)
O2 + 2 H+ + 1-oleoyl-2-acyl-glycerolipids + 2 reduced [2Fe-2S]-[ferredoxin] <=> 2 H2O + 1-Linoleoyl-2-acyl-glycerolipids + 2 oxidized [2Fe-2S]-[ferredoxin]
  46776, rxn52345; Rhea 46776, 46777, 46778, 46779; not balanced as written (CPDFORMERROR)
O2 + 2 H+ + 1-Linoleoyl-2-acyl-glycerolipids + 2 reduced [2Fe-2S]-[ferredoxin] <=> 2 H2O + 1-gamma-linolenoyl-2-acyl-glycerolipids + 2 oxidized [2Fe-2S]-[ferredoxin]
  46780, rxn52346; Rhea 46780, 46781, 46782, 46783; not balanced as written (CPDFORMERROR)
O2 + 2 H+ + 1-Linoleoyl-2-acyl-glycerolipids + 2 reduced [2Fe-2S]-[ferredoxin] <=> 2 H2O + 1-alpha-Linolenoyl-2-acyl-glycerolipids + 2 oxidized [2Fe-2S]-[ferredoxin]
  46784, rxn52347; Rhea 46784, 46785, 46786, 46787; not balanced as written (CPDFORMERROR)
O2 + 2 H+ + 1-gamma-linolenoyl-2-acyl-glycerolipids + 2 reduced [2Fe-2S]-[ferredoxin] <=> 2 H2O + 1-stearidonoyl-2-acyl-glycerolipids + 2 oxidized [2Fe-2S]-[ferredoxin]
  46788, rxn52348; Rhea 46788, 46789, 46790, 46791; not balanced as written (CPDFORMERROR)
O2 + 2 H+ + a [glycerolipid]-(11Z,14Z)-icosa-11,14-dienoate + 2 Fe(II)-[cytochrome b5] <=> 2 H2O + CPD-17283 + 2 Fe(III)-[cytochrome b5]
  46792, rxn52349; Rhea 46792, 46793, 46794, 46795; not balanced as written (CPDFORMERROR)
O2 + 2 H+ + (11Z,14Z,17Z)-icosatrienoyl-lipid + 2 Fe(II)-[cytochrome b5] <=> 2 H2O + CPD-17281 + 2 Fe(III)-[cytochrome b5]
  46796, rxn52350; Rhea 46796, 46797, 46798, 46799; not balanced as written (CPDFORMERROR)
S-Adenosyl-L-methionine + [trehalose-6-phosphate synthase]-L-cysteine <=> S-Adenosyl-homocysteine + H+ + [trehalose-6-phosphate synthase]-S-methyl-L-cysteine
  46808, rxn52352; Rhea 46808, 46809, 46810, 46811; not balanced as written (CPDFORMERROR)
O2 + 2 H+ + 4,4-Dimethyl-5alpha-cholesta-8-en-3beta-ol + 2 Fe(II)-[cytochrome b5] <=> H2O + 4alpha-hydroxymethyl-4beta-methyl-5alpha-cholesta-8-en-3beta-ol + 2 Fe(III)-[cytochrome b5]
  46816, rxn52353; Rhea 46816, 46817, 46818, 46819; not balanced as written (CPDFORMERROR)
O2 + 2 H+ + 4alpha-hydroxymethyl-4beta-methyl-5alpha-cholesta-8-en-3beta-ol + 2 Fe(II)-[cytochrome b5] <=> 2 H2O + 4alpha-formyl-4beta-methyl-5alpha-cholesta-8-en-3beta-ol + 2 Fe(III)-[cytochrome b5]
  46820, rxn52354; Rhea 46820, 46821, 46822, 46823; not balanced as written (CPDFORMERROR)
O2 + H+ + 4alpha-formyl-4beta-methyl-5alpha-cholesta-8-en-3beta-ol + 2 Fe(II)-[cytochrome b5] <=> H2O + 4alpha-carboxy-4beta-methyl-5alpha-cholesta-8-en-3beta-ol + 2 Fe(III)-[cytochrome b5]
  46824, rxn52355; Rhea 46824, 46825, 46826, 46827; not balanced as written (CPDFORMERROR)
O2 + 2 H+ + 4alpha-methyl-cholesta-8-enol + 2 Fe(II)-[cytochrome b5] <=> H2O + 4alpha-hydroxymethyl-5alpha-cholesta-8-en-3beta-ol + 2 Fe(III)-[cytochrome b5]
  46836, rxn52356; Rhea 46836, 46837, 46838, 46839; not balanced as written (CPDFORMERROR)
O2 + 2 H+ + 4alpha-hydroxymethyl-5alpha-cholesta-8-en-3beta-ol + 2 Fe(II)-[cytochrome b5] <=> 2 H2O + 4alpha-formyl-5alpha-cholesta-8-en-3beta-ol + 2 Fe(III)-[cytochrome b5]
  46840, rxn52357; Rhea 46840, 46841, 46842, 46843; not balanced as written (CPDFORMERROR)
O2 + H+ + 4alpha-formyl-5alpha-cholesta-8-en-3beta-ol + 2 Fe(II)-[cytochrome b5] <=> H2O + 4alpha-carboxy-5alpha-cholesta-8-en-3beta-ol + 2 Fe(III)-[cytochrome b5]
  46844, rxn52358; Rhea 46844, 46845, 46846, 46847; not balanced as written (CPDFORMERROR)
UDPglucuronate + 3-O-[beta-D-Xyl-(1->4)-Rib-ol-P-Rib-ol-P-3-beta-D-GalNAc-(1->3)-beta-D-GlcNAc-(1->4)-(O-6-P-alpha-D-Man)]-Thr-[protein] <=> UDP + H+ + 3-O-[beta-D-GlcA-(1->3)-beta-D-Xyl-(1->4)-Rib-ol-P-Rib-ol-P-3-beta-D-GalNAc-(1->3)-beta-D-GlcNAc-(1->4)-(O-6-P-alpha-D-Man)]-Thr-[protein]
  46860, rxn52359; Rhea 46860, 46861, 46862, 46863; not balanced as written (CPDFORMERROR)
Diphosphoryl hexaacyl lipid A + CPD-17523 <=> Diphosphoryl heptaacyl lipid A + a 2-acyl-sn-glycero-3-phosphocholine
  46864, rxn52360; Rhea 46864, 46865, 46866, 46867
Lipid IV(A) + CPD-17523 <=> lipid IVB + a 2-acyl-sn-glycero-3-phosphocholine
  46868, rxn52361; Rhea 46868, 46869, 46870, 46871
CPD-17523 + lipid IIA <=> a 2-acyl-sn-glycero-3-phosphocholine + lipid IIB
  46872, rxn52362; Rhea 46872, 46873, 46874, 46875
GDP-D-mannuronate + [(1->4)-beta-D-mannuronosyl](n) <=> GDP + H+ + [(1->4)-beta-D-mannuronosyl](n+1)
  46876, rxn52363; Rhea 46876, 46877, 46878, 46879; not balanced as written (CPDFORMERROR)
UDP-N-acetylglucosamine + 3-O-[N-acetyl-alpha-D-galactosaminyl]-L-threonyl-[protein] <=> UDP + H+ + 3-O-[N-acetyl-beta-D-glucosaminyl-(1->3)-N-acetyl-alpha-D-galactosaminyl]-L-threonyl-[protein]
  46880, rxn52364; Rhea 46880, 46881, 46882, 46883; not balanced as written (CPDFORMERROR)
UDP-N-acetylglucosamine + 3-O-[N-acetyl-alpha-D-galactosaminyl]-L-seryl-[protein] <=> UDP + H+ + 3-O-[N-acetyl-beta-D-glucosaminyl-(1->3)-N-acetyl-alpha-D-galactosaminyl]-L-seryl-[protein]
  46884, rxn52365; Rhea 46884, 46885, 46886, 46887; not balanced as written (CPDFORMERROR)
H+ + Diphosphoryl hexaacyl lipid A + a 1,2-diacyl-sn-glycero-3-phosphoethanolamine <=> Lipid-A-1-2-aminoethyl-PP + a 1,2-diacyl-sn-glycerol
  46896, rxn52366; Rhea 46896, 46897, 46898, 46899
H+ + Diphosphoryl hexaacyl lipid A + a 1,2-diacyl-sn-glycero-3-phosphoethanolamine <=> Lipid-A-4prime-2-aminoethyl-PP + a 1,2-diacyl-sn-glycerol
  46900, rxn52367; Rhea 46900, 46901, 46902, 46903
H+ + Lipid-A-1-2-aminoethyl-PP + a 1,2-diacyl-sn-glycero-3-phosphoethanolamine <=> Lipid-A-1-4prime-2-aminoethyl-PP + a 1,2-diacyl-sn-glycerol
  46904, rxn52368; Rhea 46904, 46905, 46906, 46907
kdo2-lipid iva + a 1,2-diacyl-sn-glycero-3-phosphoethanolamine <=> phosphatidylethanolamine-KDO2-lipidA + a 1,2-diacyl-sn-glycerol
  46908, rxn52369; Rhea 46908, 46909, 46910, 46911
(R)-2-hydroxyisocaproyl-CoA <=> H2O + 4-methylpent-2-enoyl-CoA
  46924, rxn52370; dG'0 0.6 +/- 0.4 kcal/mol (eQuilibrator); Rhea 46924, 46925, 46926, 46927
Glcbeta1->3acyl2Gro <=> a 1,2-diacyl-3-O-(beta-D-galactosyl)-sn-glycerol
  46928, rxn52371; Rhea 46928, 46929, 46930, 46931
PPi + AMP + L-2-aminoadipyl-[LYS2 peptidyl-carrier protein] <=> ATP + L-2-Aminoadipate + ACP
  46940, rxn52372; Rhea 46940, 46941, 46942, 46943; not balanced as written (CPDFORMERROR)
NADP + Allysine + ACP <=> NADPH + H+ + L-2-aminoadipyl-[LYS2 peptidyl-carrier protein]
  46944, rxn52373; Rhea 46944, 46945, 46946, 46947; not balanced as written (CPDFORMERROR)
S-Adenosyl-L-methionine + GTP + H+ <=> S-Adenosyl-homocysteine + 7-methyl-GTP
  46948, rxn52374; Rhea 46948, 46949, 46950, 46951
NAD + 2 Formate + 2 oxidized [2Fe-2S]-[ferredoxin] <=> NADH + 2 CO2 + H+ + 2 reduced [2Fe-2S]-[ferredoxin]
  46952, rxn52375; Rhea 46952, 46953, 46954, 46955; not balanced as written (CPDFORMERROR)
2 NAD + 3-(3,4-dihydroxyphenyl)propanoyl-CoA + 2 reduced [2Fe-2S]-[ferredoxin] <=> 2 NADH + Caffeoyl-CoA + 2 oxidized [2Fe-2S]-[ferredoxin]
  46956, rxn52376; Rhea 46956, 46957, 46958, 46959; not balanced as written (CPDFORMERROR)
2 NAD + Butyryl-CoA + 2 reduced [2Fe-2S]-[ferredoxin] <=> 2 NADH + Crotonyl-CoA + 2 oxidized [2Fe-2S]-[ferredoxin]
  46960, rxn52377; Rhea 46960, 46961, 46962, 46963; not balanced as written (CPDFORMERROR)
2 NAD + Lactate + 2 reduced [2Fe-2S]-[ferredoxin] <=> 2 NADH + Pyruvate + 2 oxidized [2Fe-2S]-[ferredoxin]
  46964, rxn52378; Rhea 46964, 46965, 46966, 46967; not balanced as written (CPDFORMERROR)
Sulfur-Acceptors + C.p.482 <=> 2 H+ + Donor-H2 + 2-(3-methylbut-2-enyl)-3,4-didehydro-1,2-dihydro-psi,psi-caroten-1-ol
  46968, rxn52379; Rhea 46968, 46969, 46970, 46971; not balanced as written (CI:2)
Sulfur-Acceptors + dihydrobisanhydrobacterioruberin <=> 2 H+ + Donor-H2 + 2,2'-bis-(3-methylbut-2-enyl)-3,4,3',4'-tetradehydro-1,2,1',2'-tetrahydro-psi,psi-carotene-1,1-diol
  46972, rxn52380; Rhea 46972, 46973, 46974, 46975; not balanced as written (CI:2)
NADH + 2 NADP + H+ + 2 reduced [2Fe-2S]-[ferredoxin] <=> NAD + 2 NADPH + 2 oxidized [2Fe-2S]-[ferredoxin]
  47000, rxn52381; Rhea 47000, 47001, 47002, 47003; not balanced as written (CPDFORMERROR)
H2O + O-phospho-L-threonyl-[protein] <=> Phosphate + L-threonyl-[protein]
  47004, rxn52382; Rhea 47004, 47005, 47006, 47007; not balanced as written (CPDFORMERROR)
3 H2O + H2S + 2 Sulfur-Acceptors + [DsrC protein]-disulfide <=> H+ + Sulfite + 2 Donor-H2 + [DsrC protein]-dithiol
  47008, rxn52383; Rhea 47008, 47009, 47010, 47011; not balanced as written (CPDFORMERROR)
H+ + H2S + [DsrC protein]-disulfide <=> [DsrC protein]-S-sulfanyl-L-cysteine/L-cysteine
  47012, rxn52384; Rhea 47012, 47013, 47014, 47015; not balanced as written (CPDFORMERROR)
3 H2O + 2 Sulfur-Acceptors + [DsrC protein]-S-sulfanyl-L-cysteine/L-cysteine <=> 2 H+ + Sulfite + 2 Donor-H2 + [DsrC protein]-dithiol
  47016, rxn52385; Rhea 47016, 47017, 47018, 47019; not balanced as written (CPDFORMERROR)
3 H2O + 3 Sulfur-Acceptors + [DsrC protein]-S-sulfanyl-L-cysteine/L-cysteine <=> 2 H+ + Sulfite + 3 Donor-H2 + [DsrC protein]-disulfide
  47020, rxn52386; Rhea 47020, 47021, 47022, 47023; not balanced as written (CPDFORMERROR)
3 H2O + 3 Sulfur-Acceptors + [DsrC protein]-S-sulfanyl-L-cysteine/L-cysteine <=> H+ + 3 Donor-H2 + [DsrC protein]-S-sulfo-L-cysteine/L-cysteine
  47024, rxn52387; Rhea 47024, 47025, 47026, 47027; not balanced as written (CPDFORMERROR)
[DsrC protein]-S-sulfo-L-cysteine/L-cysteine <=> H+ + Sulfite + [DsrC protein]-disulfide
  47028, rxn52388; Rhea 47028, 47029, 47030, 47031; not balanced as written (CPDFORMERROR)
ATP + Donor-H2 + S-sulfanyl-L-cysteinyl-[protein] + uridine(34) in tRNA <=> PPi + AMP + H+ + Sulfur-Acceptors + L-cysteinyl-[protein] + 2-thiouridine(34) in tRNA
  47032, rxn52389; Rhea 47032, 47033, 47034, 47035; not balanced as written (CPDFORMERROR)
uridine in 5S rRNA <=> pseudouridine in 5S rRNA
  47036, rxn52390; Rhea 47036, 47037, 47038, 47039; not balanced as written (CPDFORMERROR)
ATP + Donor-H2 + S-sulfanyl-L-cysteinyl-[protein] + 5-taurinomethyluridine(34) in tRNA <=> PPi + AMP + H+ + Sulfur-Acceptors + L-cysteinyl-[protein] + 5-taurinomethyl-2-thiouridine(34) in tRNA
  47040, rxn52391; Rhea 47040, 47041, 47042, 47043; not balanced as written (CPDFORMERROR)
Acetyl-CoA + 3-Dehydrocarnitine <=> Acetoacetate + N,N,N-trimethylglycyl-CoA
  47044, rxn52392; dG'0 -3.5 +/- 0.7 kcal/mol (eQuilibrator); MetaCyc RXN-20778; Rhea 47044, 47045, 47046, 47047
Shikimate + a_quinone <=> 3-Dehydroshikimate + a quinol
  47048, rxn52393; Rhea 47048, 47049, 47050, 47051
Farnesyldiphosphate => PPi + alpha-selinene
  47052, rxn52394; MetaCyc RXN-8587; Rhea 47052, 47053, 47054, 47055
3 O2 + 5 H+ + 4-methylzymosterol + 6 Fe(II)-[cytochrome b5] <=> 4 H2O + 4alpha-carboxy-5alpha-cholesta-8,24-dien-3beta-ol + 6 Fe(III)-[cytochrome b5]
  47056, rxn52395; Rhea 47056, 47057, 47058, 47059; not balanced as written (CPDFORMERROR)
O2 + 2 H+ + 14-Demethyllanosterol + 2 Fe(II)-[cytochrome b5] <=> H2O + 4alpha-hydroxymethyl-4beta-methyl-5alpha-cholesta-8,24-dien-3beta-ol + 2 Fe(III)-[cytochrome b5]
  47060, rxn52396; Rhea 47060, 47061, 47062, 47063; not balanced as written (CPDFORMERROR)
O2 + 2 H+ + 4alpha-hydroxymethyl-4beta-methyl-5alpha-cholesta-8,24-dien-3beta-ol + 2 Fe(II)-[cytochrome b5] <=> 2 H2O + 4alpha-formyl-4beta-methyl-5alpha-cholesta-8,24-dien-3beta-ol + 2 Fe(III)-[cytochrome b5]
  47064, rxn52397; Rhea 47064, 47065, 47066, 47067; not balanced as written (CPDFORMERROR)
O2 + H+ + 4alpha-formyl-4beta-methyl-5alpha-cholesta-8,24-dien-3beta-ol + 2 Fe(II)-[cytochrome b5] <=> H2O + 4alpha-Methylzymosterol-4-carboxylate + 2 Fe(III)-[cytochrome b5]
  47068, rxn52398; Rhea 47068, 47069, 47070, 47071; not balanced as written (CPDFORMERROR)
H2O + 1-eicosanoylglycerol => H+ + Glycerol + Arachidic acid
  47072, rxn52399; dG'0 -6.7 +/- 0.7 kcal/mol (eQuilibrator); Rhea 47072, 47073, 47074, 47075
NADPH + H+ + Boldenone <=> NADP + 17beta-hydroxy-5beta-androst-1-en-3-one
  47076, rxn52400; Rhea 47076, 47077, 47078, 47079
NADPH + H+ + Nandrolone <=> NADP + 17beta-hydroxy-5beta-estran-3-one
  47080, rxn52401; Rhea 47080, 47081, 47082, 47083
NADP + Dihydrodipicolinate <=> NADPH + H+ + Dipicolinate
  47092, rxn52402; Rhea 47092, 47093, 47094, 47095
Glycine + Arachidic acid <=> H2O + N-eicosanoylglycinate
  47116, rxn52403; dG'0 2.5 +/- 0.6 kcal/mol (eQuilibrator); Rhea 47116, 47117, 47118, 47119
Glycine + Docosanoate <=> H2O + N-docosanoylglycine
  47120, rxn52404; dG'0 2.5 +/- 0.6 kcal/mol (eQuilibrator); Rhea 47120, 47121, 47122, 47123
Glycine + hexacosanoate <=> H2O + N-hexacosanoylglycine
  47124, rxn52405; dG'0 2.5 +/- 0.6 kcal/mol (eQuilibrator); Rhea 47124, 47125, 47126, 47127
ATP + CoA + Deoxycholate <=> PPi + AMP + Deoxycholoyl-CoA
  47128, rxn52406; dG'0 -3.2 +/- 1.6 kcal/mol (dGPredictor); Rhea 47128, 47129, 47130, 47131
H2O + NAD + 11-cis-Retinal => NADH + 2 H+ + 11-cis-retinoate
  47132, rxn52407; Rhea 47132, 47133, 47134, 47135
ATP + CoA + Lithocholate <=> PPi + AMP + lithocholoyl-CoA
  47136, rxn52408; dG'0 -3.2 +/- 1.6 kcal/mol (dGPredictor); Rhea 47136, 47137, 47138, 47139
O2 + 2 H+ + Linoleoyl-CoA + 2 Fe(II)-[cytochrome b5] <=> 2 H2O + gamma-Linolenoyl-CoA + 2 Fe(III)-[cytochrome b5]
  47140, rxn52409; Rhea 47140, 47141, 47142, 47143; not balanced as written (CPDFORMERROR)
O2 + 2 H+ + alpha-Linolenoyl-CoA + 2 Fe(II)-[cytochrome b5] <=> 2 H2O + Stearidonoyl-CoA + 2 Fe(III)-[cytochrome b5]
  47144, rxn52410; Rhea 47144, 47145, 47146, 47147; not balanced as written (CPDFORMERROR)
H2O + Caffeine + a ubiquinone <=> 1,3,7-Trimethyluric acid + a ubiquinol
  47148, rxn52411; Rhea 47148, 47149, 47150, 47151; not balanced as written (CPDFORMERROR)
NAD + 4alpha-Methylzymosterol-4-carboxylate <=> NADH + CO2 + 3-dehydro-4-methylzymosterol
  47160, rxn52412; Rhea 47160, 47161, 47162, 47163
R-2-methyl-butyryl-CoA <=> H2O + Crotonyl-CoA
  47176, rxn52413; dG'0 -1.2 +/- 0.6 kcal/mol (eQuilibrator); Rhea 47176, 47177, 47178, 47179
NAD + 7alpha,27-Dihydroxycholesterol <=> NADH + H+ + (25R)-7alpha,26-dihydroxycholest-4-en-3-one
  47180, rxn52414; dG'0 2.2 +/- 0.4 kcal/mol (eQuilibrator); Rhea 47180, 47181, 47182, 47183
O2 + 2 H+ + 5alpha-Cholesta-7,24-dien-3beta-ol + 2 Fe(II)-[cytochrome b5] <=> 2 H2O + 7-Dehydrodesmosterol + 2 Fe(III)-[cytochrome b5]
  47184, rxn52415; Rhea 47184, 47185, 47186, 47187; not balanced as written (CPDFORMERROR)
MTTL + Co(I)-[methylated-thiol-specific corrinoid protein] <=> H2S + methyl-Co(III)-[methylated-thiol-specific corrinoid protein]
  47188, rxn52416; Rhea 47188, 47189, 47190, 47191; not balanced as written (CPDFORMERROR)
CoM + methyl-Co(III)-[methylated-thiol-specific corrinoid protein] <=> H+ + Methyl CoM + Co(I)-[methylated-thiol-specific corrinoid protein]
  47192, rxn52417; Rhea 47192, 47193, 47194, 47195; not balanced as written (CPDFORMERROR)
NAD + (24S)-Cholest-5-ene-3beta,7alpha,24-triol <=> NADH + H+ + (24S)-7alpha,24-dihydroxycholest-4-en-3-one
  47200, rxn52418; dG'0 2.2 +/- 0.4 kcal/mol (eQuilibrator); Rhea 47200, 47201, 47202, 47203
O2 + Estrone + reduced [NADPH--hemoprotein reductase] <=> H2O + H+ + 16alpha-Hydroxyestrone + oxidized [NADPH--hemoprotein reductase]
  47204, rxn52419; Rhea 47204, 47205, 47206, 47207; not balanced as written (CPDFORMERROR)
O2 + Estrone + reduced [NADPH--hemoprotein reductase] <=> H2O + H+ + 2-Hydroxyestrone + oxidized [NADPH--hemoprotein reductase]
  47208, rxn52420; Rhea 47208, 47209, 47210, 47211; not balanced as written (CPDFORMERROR)
O2 + Estradiol + reduced [NADPH--hemoprotein reductase] <=> H2O + H+ + 2-OH-Estradiol + oxidized [NADPH--hemoprotein reductase]
  47212, rxn52421; Rhea 47212, 47213, 47214, 47215; not balanced as written (CPDFORMERROR)
O2 + Estradiol + reduced [NADPH--hemoprotein reductase] <=> H2O + H+ + 6beta-Hydroxyestradiol-17beta + oxidized [NADPH--hemoprotein reductase]
  47216, rxn52422; Rhea 47216, 47217, 47218, 47219; not balanced as written (CPDFORMERROR)
O2 + DHA + reduced [NADPH--hemoprotein reductase] <=> H2O + H+ + 16alpha-Hydroxydehydroepiandrosterone + oxidized [NADPH--hemoprotein reductase]
  47220, rxn52423; Rhea 47220, 47221, 47222, 47223; not balanced as written (CPDFORMERROR)
O2 + Dehydroepiandrosterone sulfate + reduced [NADPH--hemoprotein reductase] <=> H2O + H+ + 3beta-sulfooxy-16alpha-hydroxy-androst-5-en-17-one + oxidized [NADPH--hemoprotein reductase]
  47224, rxn52424; Rhea 47224, 47225, 47226, 47227; not balanced as written (CPDFORMERROR)
H+ + Behenoyl-CoA + oxidized [electron-transfer flavoprotein] <=> Reduced electron-transferring flavoprotein + (2E)-docosenoyl-CoA
  47228, rxn52425; Rhea 47228, 47229, 47230, 47231; not balanced as written (CPDFORMERROR)
H+ + Lignoceroyl-CoA + oxidized [electron-transfer flavoprotein] <=> Reduced electron-transferring flavoprotein + (2E)-lignocerenoyl-CoA
  47232, rxn52426; Rhea 47232, 47233, 47234, 47235; not balanced as written (CPDFORMERROR)
H+ + Icosanoyl-CoA + oxidized [electron-transfer flavoprotein] <=> Reduced electron-transferring flavoprotein + (2E)-arachidoenoyl-CoA
  47236, rxn52427; Rhea 47236, 47237, 47238, 47239; not balanced as written (CPDFORMERROR)
H+ + strcoa + oxidized [electron-transfer flavoprotein] <=> Reduced electron-transferring flavoprotein + (2E)-Octadecenoyl-CoA
  47240, rxn52428; Rhea 47240, 47241, 47242, 47243; not balanced as written (CPDFORMERROR)
L-Gulonolactone + 2 Fe(III)-[cytochrome c] <=> L-Ascorbate + 3 H+ + 2 Fe(II)-[cytochrome c]
  47248, rxn52429; Rhea 47248, 47249, 47250, 47251; not balanced as written (CPDFORMERROR)
O2 + Progesterone + reduced [NADPH--hemoprotein reductase] <=> H2O + H+ + 6beta-hydroxyprogesterone + oxidized [NADPH--hemoprotein reductase]
  47252, rxn52430; Rhea 47252, 47253, 47254, 47255; not balanced as written (CPDFORMERROR)
O2 + Androstenedione + reduced [NADPH--hemoprotein reductase] <=> H2O + H+ + 6beta-hydroxyandrost-4-ene-3,17-dione + oxidized [NADPH--hemoprotein reductase]
  47256, rxn52431; Rhea 47256, 47257, 47258, 47259; not balanced as written (CPDFORMERROR)
O2 + Progesterone + reduced [NADPH--hemoprotein reductase] <=> H2O + H+ + 16alpha-Hydroxyprogesterone + oxidized [NADPH--hemoprotein reductase]
  47260, rxn52432; Rhea 47260, 47261, 47262, 47263; not balanced as written (CPDFORMERROR)
O2 + Estradiol + reduced [NADPH--hemoprotein reductase] <=> H2O + H+ + 15alpha-hydroxy-17beta-estradiol + oxidized [NADPH--hemoprotein reductase]
  47276, rxn52433; Rhea 47276, 47277, 47278, 47279; not balanced as written (CPDFORMERROR)
O2 + Estradiol + reduced [NADPH--hemoprotein reductase] <=> H2O + H+ + 4-OH-Estradiol + oxidized [NADPH--hemoprotein reductase]
  47280, rxn52434; Rhea 47280, 47281, 47282, 47283; not balanced as written (CPDFORMERROR)
O2 + Estradiol + reduced [NADPH--hemoprotein reductase] <=> H2O + H+ + 6alpha-hydroxy-17beta-estradiol + oxidized [NADPH--hemoprotein reductase]
  47284, rxn52435; Rhea 47284, 47285, 47286, 47287; not balanced as written (CPDFORMERROR)
O2 + Estradiol + reduced [NADPH--hemoprotein reductase] <=> H2O + H+ + 7alpha-hydroxy-17beta-estradiol + oxidized [NADPH--hemoprotein reductase]
  47288, rxn52436; Rhea 47288, 47289, 47290, 47291; not balanced as written (CPDFORMERROR)
O2 + Estrone + reduced [NADPH--hemoprotein reductase] <=> H2O + H+ + 4-hydroxyestrone + oxidized [NADPH--hemoprotein reductase]
  47292, rxn52437; Rhea 47292, 47293, 47294, 47295; not balanced as written (CPDFORMERROR)
H+ + Lauroyl-CoA + oxidized [electron-transfer flavoprotein] <=> (2E)-Dodecenoyl-CoA + Reduced electron-transferring flavoprotein
  47296, rxn52438; Rhea 47296, 47297, 47298, 47299; not balanced as written (CPDFORMERROR)
H+ + Oleoyl-CoA + oxidized [electron-transfer flavoprotein] <=> Reduced electron-transferring flavoprotein + (2E,9Z)-octadecenoyl-CoA
  47300, rxn52439; Rhea 47300, 47301, 47302, 47303; not balanced as written (CPDFORMERROR)
H+ + 16:1-delta9-CoA + oxidized [electron-transfer flavoprotein] <=> Reduced electron-transferring flavoprotein + (2E,9Z)-hexadecenoyl-CoA
  47304, rxn52440; Rhea 47304, 47305, 47306, 47307; not balanced as written (CPDFORMERROR)
O2 + Estrone + reduced [NADPH--hemoprotein reductase] <=> H2O + H+ + 6alpha-hydroxyestrone + oxidized [NADPH--hemoprotein reductase]
  47308, rxn52441; Rhea 47308, 47309, 47310, 47311; not balanced as written (CPDFORMERROR)
O2 + Estrone + reduced [NADPH--hemoprotein reductase] <=> H2O + H+ + 15alpha-hydroxyestrone + oxidized [NADPH--hemoprotein reductase]
  47312, rxn52442; Rhea 47312, 47313, 47314, 47315; not balanced as written (CPDFORMERROR)
H+ + Myristoyl-CoA + oxidized [electron-transfer flavoprotein] <=> (2E)-Tetradecenoyl-CoA + Reduced electron-transferring flavoprotein
  47316, rxn52443; Rhea 47316, 47317, 47318, 47319; not balanced as written (CPDFORMERROR)
2-Oxoglutarate + D-beta-Phenylalanine <=> L-Glutamate + Benzoyl acetate
  47320, rxn52444; dG'0 -1.6 +/- 0.5 kcal/mol (eQuilibrator); Rhea 47320, 47321, 47322, 47323
Pyruvate + D-beta-Phenylalanine <=> L-Alanine + Benzoyl acetate
  47324, rxn52445; dG'0 -1.7 +/- 0.5 kcal/mol (eQuilibrator); Rhea 47324, 47325, 47326, 47327
H2O + 1,2-di-(9Z)-octadecenoyl-sn-glycero-3-phospho-L-serine => H+ + Oleate + 1-(9Z-octadecenoyl)-sn-glycero-3-phospho-L-serine
  47328, rxn52446; dG'0 -6.7 +/- 0.6 kcal/mol (eQuilibrator); Rhea 47328, 47329, 47330, 47331
O2 + Estradiol + reduced [NADPH--hemoprotein reductase] <=> H2O + H+ + Estriol + oxidized [NADPH--hemoprotein reductase]
  47332, rxn52447; Rhea 47332, 47333, 47334, 47335; not balanced as written (CPDFORMERROR)
O2 + Estradiol + reduced [NADPH--hemoprotein reductase] <=> H2O + H+ + 16beta,17beta-estriol + oxidized [NADPH--hemoprotein reductase]
  47336, rxn52448; Rhea 47336, 47337, 47338, 47339; not balanced as written (CPDFORMERROR)
O2 + Estrone + reduced [NADPH--hemoprotein reductase] <=> H2O + H+ + 6beta-hydroxyestrone + oxidized [NADPH--hemoprotein reductase]
  47340, rxn52449; Rhea 47340, 47341, 47342, 47343; not balanced as written (CPDFORMERROR)
O2 + 2 H+ + 2 Reduced adrenodoxin + 3beta-hydroxycholest-5-en-7-one <=> H2O + 2 Oxidized adrenodoxin + (25R)-3beta,26-dihydroxycholest-5-en-7-one
  47344, rxn52450; Rhea 47344, 47345, 47346, 47347; not balanced as written (CPDFORMERROR)
H2O + a butanoate ester <=> Alcohol + H+ + Butyrate
  47348, rxn52451; Rhea 47348, 47349, 47350, 47351
H2O + a hexanoate ester <=> Alcohol + H+ + Hexanoate
  47352, rxn52452; Rhea 47352, 47353, 47354, 47355
H2O + an octanoate ester <=> Alcohol + H+ + octanoate
  47356, rxn52453; Rhea 47356, 47357, 47358, 47359
H2O + decanoate ester <=> Alcohol + H+ + Decanoate
  47360, rxn52454; Rhea 47360, 47361, 47362, 47363; not balanced as written (MI:C:-1/H:-3/R:1)
H2O + a dodecanoate ester <=> Alcohol + H+ + ddca
  47364, rxn52455; Rhea 47364, 47365, 47366, 47367
D-Glucose + a_quinone <=> Gluconolactone + a quinol
  47372, rxn52456; Rhea 47372, 47373, 47374, 47375
O2 + 2 H+ + 2 Reduced adrenodoxin + (25R)-3beta,26-dihydroxycholest-5-en-7-one <=> 2 H2O + 2 Oxidized adrenodoxin + (25R)-3beta-hydroxycholest-5-en-7-one-26-al
  47376, rxn52457; Rhea 47376, 47377, 47378, 47379; not balanced as written (CPDFORMERROR)
O2 + H+ + 2 Reduced adrenodoxin + (25R)-3beta-hydroxycholest-5-en-7-one-26-al <=> H2O + 2 Oxidized adrenodoxin + (25R)-3beta-hydroxycholest-5-en-7-one-26-oate
  47380, rxn52458; Rhea 47380, 47381, 47382, 47383; not balanced as written (CPDFORMERROR)
H2O + a tetradecanoate ester <=> Alcohol + H+ + Myristic acid
  47388, rxn52459; Rhea 47388, 47389, 47390, 47391
H2O + hexadecanoate ester <=> Alcohol + H+ + Palmitate
  47392, rxn52460; Rhea 47392, 47393, 47394, 47395
H2O + octadecanoate ester <=> Alcohol + H+ + ocdca
  47396, rxn52461; Rhea 47396, 47397, 47398, 47399
NAD + (24R,25R)-3alpha,7alpha,24-trihydroxy-5beta-cholestanoyl CoA <=> NADH + H+ + 3alpha,7alpha-dihydroxy-24-oxo-5beta-cholestan-26-oyl-CoA
  47404, rxn52462; dG'0 6.4 +/- 0.3 kcal/mol (eQuilibrator); Rhea 47404, 47405, 47406, 47407
H2O + (24E)-3alpha,7alpha-dihydroxy-5beta-cholest-24-en-26-oyl-CoA <=> (24R,25R)-3alpha,7alpha,24-trihydroxy-5beta-cholestanoyl CoA
  47408, rxn52463; dG'0 0.2 +/- 0.5 kcal/mol (eQuilibrator); Rhea 47408, 47409, 47410, 47411
1-phosphatidyl-myo-inositol 2-mannose + an acyl-CoA <=> CoA + a 1,2-diacyl-sn-glycero-3-phospho-[alpha-D-6-acyl-mannopyranosyl-(1<->6)-D-myo-inositol]
  47412, rxn52464; Rhea 47412, 47413, 47414, 47415
Glutaryl-CoA + Sulfur-Acceptors <=> 2 H+ + Glutaconyl-1-CoA + Donor-H2
  47420, rxn52465; Rhea 47420, 47421, 47422, 47423; not balanced as written (CI:2)
H+ + (7Z)-hexadec-7-enoyl-CoA + oxidized [electron-transfer flavoprotein] <=> Reduced electron-transferring flavoprotein + (2E,7Z)-hexadecenoyl-CoA
  47432, rxn52466; Rhea 47432, 47433, 47434, 47435; not balanced as written (CPDFORMERROR)
H+ + (5Z)-tetradec-5-enoyl-CoA + oxidized [electron-transfer flavoprotein] <=> Reduced electron-transferring flavoprotein + 2-trans,5-cis-tetradecadienoyl-CoA
  47448, rxn52467; Rhea 47448, 47449, 47450, 47451; not balanced as written (CPDFORMERROR)
7alpha-hydroxy-3-oxochol-4-en-24-oate => H2O + 3-oxochola-4,6-dien-24-oate
  47548, rxn52468; MetaCyc RXN-21339; Rhea 47548, 47549, 47550, 47551
CMP-N-acetylneuraminate + CPD-19631 <=> CMP + H+ + ganglioside GM1b (d18:1(4E))
  47560, rxn52469; Rhea 47560, 47561, 47562, 47563
LacCer + UDP-GalNAc <=> UDP + H+ + GA2
  47564, rxn52470; Rhea 47564, 47565, 47566, 47567
CMP-N-acetylneuraminate + ganglioside GM1b (d18:1(4E)) <=> CMP + H+ + ganglioside GD1c (d18:1(4E))
  47576, rxn52471; Rhea 47576, 47577, 47578, 47579
UDP-2,3-diacetamido-2,3-dideoxy-alpha-D-glucuronate + an archaeal dolichyl N-acetyl-alpha-D-glucosaminyl phosphate <=> UDP + H+ + an archaeal dolichyl 3-O-(2,3-diacetamido-2,3-dideoxy- beta-D-glucuronosyl)-N-acetyl- alpha-D-glucosaminyl phosphate
  47596, rxn52472; Rhea 47596, 47597, 47598, 47599; not balanced as written (CPDFORMERROR)
CMP-N-acetylneuraminate + Cerebroside <=> CMP + H+ + GM4
  47600, rxn52473; Rhea 47600, 47601, 47602, 47603
CMP-N-acetylneuraminate + Ganglioside-GQ1c <=> CMP + H+ + ganglioside GP1calpha (d18:1(4E))
  47604, rxn52474; Rhea 47604, 47605, 47606, 47607
3 H+ + 3 Malonyl-CoA + 3-(3-hydroxyphenyl)-propanoyl-CoA => 4 CoA + 4 CO2 + 3,3',5-trihydroxybibenzyl
  47608, rxn52475; Rhea 47608, 47609, 47610, 47611
UDP-glucose + a 1,2-diacyl-sn-glycerol <=> UDP + H+ + 1,2-Diacyl-3-O-(alpha-D-glucopyranosyl)-sn-glycerol
  47612, rxn52476; Rhea 47612, 47613, 47614, 47615
O2 + 2-Oxoglutarate + 2-ethylhexyl sulfate => CO2 + Succinate + Sulfate + H+ + 2-ethylhexanal
  47620, rxn52477; MetaCyc RXN-20181; Rhea 47620, 47621, 47622, 47623
H2O + Glyoxalate + Propionyl-CoA <=> CoA + H+ + 3-methylmalate
  47628, rxn52478; Rhea 47628, 47629, 47630, 47631
H2O + NAD + L-Arginine <=> NADH + NH3 + H+ + 2-Oxo-5-guanidinopentanoate
  47632, rxn52479; Rhea 47632, 47633, 47634, 47635
H2O + NADP + L-Arginine <=> NADPH + NH3 + H+ + 2-Oxo-5-guanidinopentanoate
  47636, rxn52480; Rhea 47636, 47637, 47638, 47639
4 S-Adenosyl-L-methionine + adenosine(1785)/adenosine(1786) in 18S rRNA <=> 4 S-Adenosyl-homocysteine + 4 H+ + N(6)-dimethyladenosine(1785)/N(6)-dimethyladenosine(1786) in 18S rRNA
  47640, rxn52481; Rhea 47640, 47641, 47642, 47643; not balanced as written (CPDFORMERROR)
4 S-Adenosyl-L-methionine + adenosine(1914)/adenosine(1915) in 18S rRNA <=> 4 S-Adenosyl-homocysteine + 4 H+ + N(6)-dimethyladenosine(1914)/N(6)-dimethyladenosine(1915) in 18S rRNA
  47644, rxn52482; Rhea 47644, 47645, 47646, 47647; not balanced as written (CPDFORMERROR)
H2O + Ribitol 5-phosphate <=> Phosphate + Ribitol
  47648, rxn52483; dG'0 -3.5 +/- 1.5 kcal/mol (dGPredictor); Rhea 47648, 47649, 47650, 47651
H2O + D-ribitol 1-phosphate <=> Phosphate + Ribitol
  47652, rxn52484; dG'0 -0.2 +/- 0.7 kcal/mol (eQuilibrator); Rhea 47652, 47653, 47654, 47655
Acetyl-CoA + L-methionine sulfone <=> CoA + H+ + N-acetyl-L-methionine sulfone
  47656, rxn52485; dG'0 -4.3 +/- 0.6 kcal/mol (eQuilibrator); Rhea 47656, 47657, 47658, 47659
Acetyl-CoA + L-Methionine sulfoximine <=> CoA + H+ + N-acetyl-L-methionine sulfoximine
  47660, rxn52486; dG'0 -7.5 +/- 1.7 kcal/mol (dGPredictor); Rhea 47660, 47661, 47662, 47663
H2O + NAD + N(6)-glutaryl-L-lysyl-[protein] <=> Nicotinamide + 2''-O-glutaryl-ADP-D-ribose + L-lysyl-[protein]
  47664, rxn52487; Rhea 47664, 47665, 47666, 47667; not balanced as written (CPDFORMERROR)
H2O + NAD + N(6)-succinyl-L-lysyl-[protein] <=> Nicotinamide + 2''-O-succinyl-ADP-D-ribose + L-lysyl-[protein]
  47668, rxn52488; Rhea 47668, 47669, 47670, 47671; not balanced as written (CPDFORMERROR)
H2O + NAD + N(6)-malonyl-L-lysyl-[protein] <=> Nicotinamide + 2''-O-malonyl-ADP-D-ribose + L-lysyl-[protein]
  47672, rxn52489; Rhea 47672, 47673, 47674, 47675; not balanced as written (CPDFORMERROR)
H2O + D-Galactosamine 6-phosphate <=> NH3 + D-tagatopyranose 1-phosphate
  47680, rxn52490; dG'0 0.3 +/- 0.5 kcal/mol (eQuilibrator); Rhea 47680, 47681, 47682, 47683
Phosphate + [(1->2)-beta-D-glucosyl](n) <=> Glucose-1-phosphate + [(1->2)-beta-D-glucosyl](n-1)
  47684, rxn52491; Rhea 47684, 47685, 47686, 47687; not balanced as written (CPDFORMERROR)
NADP + L-Hydroxyproline <=> NADPH + 2 H+ + Delta(1)-pyrroline-(4S)-hydroxy-2-carboxylate
  47688, rxn52492; Rhea 47688, 47689, 47690, 47691
S-Adenosyl-L-methionine + H+ + Neomycin C + Donor-H2 <=> L-Methionine + Neomycin B + 5'-Deoxyadenosine + Sulfur-Acceptors
  47692, rxn52493; Rhea 47692, 47693, 47694, 47695; not balanced as written (CI:-2)
H2O + 2-O-[2-O-(alpha-D-Mannopyranosyl)-alpha-D-glucopyranosyl]-3-phospho-D-glycerate => Phosphate + 2-[2-O-(alpha-D-mannopyranosyl)-alpha-D-glucopyranosyl]-D-glycerate
  47696, rxn52494; dG'0 -3.5 +/- 1.5 kcal/mol (dGPredictor); Rhea 47696, 47697, 47698, 47699
NADPH + O2 + H+ + ketocytochalasin => H2O + NADP + iso-precytochalasin
  47700, rxn52495; Rhea 47700, 47701, 47702, 47703
NADPH + O2 + H+ + iso-precytochalasin <=> H2O + NADP + cytochalasin Z16
  47704, rxn52496; Rhea 47704, 47705, 47706, 47707
trans-L-3-Hydroxyproline <=> cis-3-hydroxy-D-proline
  47712, rxn52497; dG'0 0.0 +/- 0.0 kcal/mol (eQuilibrator); Rhea 47712, 47713, 47714, 47715
NAD + 4-pregnen-20,21-diol-3-one <=> NADH + H+ + DOC
  47716, rxn52498; dG'0 6.4 +/- 0.3 kcal/mol (eQuilibrator); Rhea 47716, 47717, 47718, 47719
S-Adenosyl-L-methionine + cytidine(1400) in 16S rRNA <=> S-Adenosyl-homocysteine + H+ + 5-methylcytidine(1400) in 16S rRNA
  47732, rxn52499; Rhea 47732, 47733, 47734, 47735; not balanced as written (CPDFORMERROR)